MNXR100670: 2 Hydroxymuconate semialdehyde

Reaction: NADH + H(+) + 2-hydroxy-5-methyl-cis,cis-muconic acid = 2-hydroxy-5-methyl-cis,cis-muconic semialdehyde + NAD(+) + H2O
Mass and charge balanced.
Compounds:
- NADH (MNXM10; chebi:57945), C21H27N7O14P2, charge -2, SMILES NC(=O)C1=CN([C@@H]2O[C@H](COP(=O)([O-])OP(=O)([O-])OC[C@H]3O[C@@H](N4C=NC5=C4N=CN=C5N)[C@H](O)[C@@H]3O)[C@@H](O)[C@H]2O)C=CC1
- H(+) (MNXM1; mnx:PROTON), H, charge 1, SMILES [H+]
- 2-hydroxy-5-methyl-cis,cis-muconic acid (MNXM5467; chebi:28249), C7H8O5, charge 0, SMILES C/C(=C/C=C(/O)C(=O)O)C(=O)O
- 2-hydroxy-5-methyl-cis,cis-muconic semialdehyde (MNXM2927; chebi:28027), C7H8O4, charge 0, SMILES C/C(C=O)=C/C=C(/O)C(=O)O
- NAD(+) (MNXM8; chebi:57540), C21H26N7O14P2, charge -1, SMILES NC(=O)C1=CC=C[N+]([C@@H]2O[C@H](COP(=O)([O-])OP(=O)([O-])OC[C@H]3O[C@@H](N4C=NC5=C4N=CN=C5N)[C@H](O)[C@@H]3O)[C@@H](O)[C@H]2O)=C1
- H2O (WATER; mnx:WATER), H2O, charge 0, SMILES [H]O[H]
EC numbers: 1.2.1.32 (aminomuconate-semialdehyde dehydrogenase); 1.2.1.85 (2-hydroxymuconate-6-semialdehyde dehydrogenase)

The same reaction in each source database:
- BiGG HMSD2 (2 Hydroxymuconate semialdehyde): 2 H+ + Nicotinamide adenine dinucleotide - reduced + 2-Hydroxy-5-methyl-cis,cis-muconate = H2O H2O + Nicotinamide adenine dinucleotide + 2-Hydroxy-5-methyl-cis,cis-muconic semialdehyde
- KEGG R05353 (2-hydroxy-5-methyl-cis,cis-muconic semialdehyde:NAD+ 6-oxidoreductase): 2-Hydroxy-5-methyl-cis,cis-muconic semialdehyde + NAD+ + H2O <=> 2-Hydroxy-5-methyl-cis,cis-muconate + NADH + H+
- ModelSEED rxn03654 (2-hydroxy-5-methyl-cis,cis-muconic semialdehyde:NAD+ 6-oxidoreductase; 2-Hydroxymuconate semialdehyde; R05353): H2O + NAD + 2-Hydroxy-5-methyl-cis,cis-muconic semialdehyde = NADH + 2 H+ + 2-Hydroxy-5-methyl-cis,cis-muconate
